3-chlorocatechol degradation III (meta pathway)

Organisms with evidence: Paenibacillus sp. JJ-1b, Comamonas testosteroni CNB-1, Pseudomonas putida, Pseudomonas fluorescens, Pseudomonas sp. AP3
Source: MetaCyc
The source copy stores no step order; order and directions below are inferred from shared metabolites.

Identifier: PWY-6214
Pathway class: 3-Chlorocatechol Degradation
Expected taxonomic range: Bacteria
Key reactions: chlorocatechol 2,3-dioxygenase

Reaction steps:
1. 3-chlorocatechol + oxygen => 5-chlorocarbonyl-2-hydroxy-penta-2,4-dienate + H+ (RXN-10419)
   enzyme: 3-chlorocatechol 2,3-dioxygenase, encoded by cbzE (Q9Z417); cofactors: Fe2+
2. 5-chlorocarbonyl-2-hydroxy-penta-2,4-dienate + H2O => (2Z,4E)-2-hydroxyhexa-2,4-dienedioate + 2 H+ + chloride (RXN-10420; spontaneous)
3. (2Z,4E)-2-hydroxyhexa-2,4-dienedioate <=> (3E)-2-oxohex-3-enedioate (EC 5.3.2.6; RXN-8529)
   enzyme: 4-oxalocrotonate tautomerase [Paenibacillus sp. JJ-1b], encoded by praC (C4TP07)
   enzyme: 2-hydroxymuconate tautomerase [Comamonas testosteroni], encoded by cnbG (Q38M36)
   enzyme: 2-hydroxymuconate tautomerase [Pseudomonas putida], encoded by xylH (Q01468)
   enzyme: 4-oxalocrotonate tautomerase, gene not recorded (protein 4-oxalocrotonate tautomerase subunit); inhibited by tiron, 2-oxopent-4-enoate, p-chloromercuribenzoate, iodoacetate, 2-oxovalerate, Zn2+, Mg2+, oxaloacetate, Ca2+, Mn2+, K+
4. (3E)-2-oxohex-3-enedioate + H+ => (2Z)-2-hydroxypenta-2,4-dienoate + CO2 (EC 4.1.1.77; 4.1.1.77-RXN)
   enzyme: 2-oxo-3-hexenedioate decarboxylase [Comamonas testosteroni], encoded by cnbF (Q38M37)
   enzyme: 2-oxo-3-hexenedioate decarboxylase [Pseudomonas putida], encoded by xylI (P49155)
   enzyme: 2-oxo-3-hexenedioate decarboxylase, gene not recorded; cofactors: Mg2+; inhibited by Fe2+, Mn2+, tiron, N-ethylmaleimide, iodoacetate, ferricyanide, p-chloromercuribenzoate, Co2+
   enzyme: 2-oxo-3-hexenedioate decarboxylase [Paenibacillus sp. JJ-1b], encoded by praD (C4TP06)
   enzyme: 2-oxo-3-hexenedioate decarboxylase [Pseudomonas fluorescens], encoded by nbaG (Q83V28)
   enzyme: 2-oxo-3-hexenedioate decarboxylase [Pseudomonas sp. AP3], encoded by amnE (Q9KWS3); cofactors: Mg2+, Mn2+; inhibited by Ag+, Fe2+, Fe3+, Cu2+

Genes (9): cbzE, praC, cnbG, xylH, cnbF, xylI, praD, nbaG, amnE
